Bamboo Lignin Fractions with In Vitro Tyrosinase Inhibition Activity Downregulate Melanogenesis in B16F10 Cells via PKA/CREB Signaling Pathway
Bamboo Lignin Fractions with In Vitro Tyrosinase Inhibition Activity Downregulate Melanogenesis in B16F10 Cells via PKA/CREB Signaling Pathway. Moon-Hee Choi, et al. Int J Mol Sci. 2022 Jul;23(13):7462. PMC9267441, F11

Possible pathways of in vivo tyrosinase inhibition by methanol-soluble steam-exploded lignin fraction (SEL-F2).
